# L-galactono-1,4-lactone dehydrogenase
KEGG ortholog K00225
Symbol: GLDH
EC: 1.3.2.3

Reactions catalysed
L-Galactono-1,4-lactone + 2 Ferricytochrome c <=> Ascorbate + 2 Ferrocytochrome c + 2 H+ (R00640)
Ascorbate + 2 Ferricytochrome c <=> Dehydroascorbate + 2 Ferrocytochrome c + 2 H+ (R07679)

Pathways
Ascorbate and aldarate metabolism (map00053)
Metabolic pathways (map01100)
Biosynthesis of secondary metabolites (map01110)
Biosynthesis of cofactors (map01240)

Modules
Ascorbate biosynthesis, plants, fructose-6P => ascorbate (M00114)

Functional classification
Enzymes > 1. Oxidoreductases > 1.3  Acting on the CH-CH group of donors > 1.3.2  With a cytochrome as acceptor > 1.3.2.3  L-galactonolactone dehydrogenase

Genes in model organisms
Arabidopsis thaliana (thale cress): GLDH
Oryza sativa japonica (Japanese rice): GLDH1, GLDH2

Cross-references
GO: 0016633

References
Ostergaard J et al. Isolation of a cDNA coding for L-galactono-gamma-lactone dehydrogenase, an enzyme involved in the biosynthesis of ascorbic acid in plants. Purification, characterization, cDNA cloning, and expression in yeast. J Biol Chem 272:30009-16 (1997) PMID:9374475
